long-chain-fatty-acid--[acyl-carrier-protein] ligase
KEGG ortholog K01909
Symbol: mbtM
EC: 6.2.1.20

Reactions catalysed:
* ATP + Long-chain fatty acid + Acyl-carrier protein <=> AMP + Diphosphate + Long-chain acyl-[acyl-carrier protein] (R01406)

Pathways:
* Fatty acid degradation (map00071)

Functional classification:
* Enzymes > 6. Ligases > 6.2  Forming carbon-sulfur bonds > 6.2.1  Acid-thiol ligases > 6.2.1.20  long-chain-fatty-acid---[acyl-carrier-protein] ligase

Genes in model organisms:
* Mycobacterium tuberculosis H37Rv: mbtM

Cross-references:
* COG: COG0204
* GO: 0008922

References:
* Krithika R et al. A genetic locus required for iron acquisition in Mycobacterium tuberculosis. Proc Natl Acad Sci U S A 103:2069-74 (2006) PMID:16461464
* Vergnolle O et al. Mechanism and regulation of mycobactin fatty acyl-AMP ligase FadD33. J Biol Chem 288:28116-25 (2013) PMID:23935107
